1,2-propanediol biosynthesis from lactate (engineered) (MetaCyc pathway; reactions matched in BKMS-react)

- propionate CoA-transferase (EC 2.8.3.1): Lactoyl-CoA + Acetate <=> (S)-Lactate + Acetyl-CoA
   note: propionate CoA-transferase; natural substrates
   ids: KEGG R05508; MetaCyc RXN-15724
- propionate CoA-transferase (EC 2.8.3.1): acetyl-CoA + (R)-lactate = acetate + (R)-lactoyl-CoA
   note: natural substrates
   ids: MetaCyc RXN-15723
- propanal dehydrogenase (CoA-propanoylating) (EC 1.2.1.87): (R)-lactaldehyde + coenzyme A + NAD+ = (R)-lactoyl-CoA + NADH + H+
   note: natural substrates
   ids: MetaCyc RXN-15728
- propanal dehydrogenase (CoA-propanoylating) (EC 1.2.1.87): (S)-lactaldehyde + coenzyme A + NAD+ = (S)-lactoyl-CoA + NADH + H+
   note: natural substrates
   ids: MetaCyc RXN-15729
-  (EC 1.1.1): (R)-propane-1,2-diol + NADP+ = (R)-lactaldehyde + NADPH + H+
   note: natural substrates
   ids: MetaCyc RXN-15743
- lactaldehyde reductase (NADPH) (EC 1.1.1.55): (S)-propane-1,2-diol + NADP+ = (S)-lactaldehyde + NADPH + H+
   note: natural substrates
   ids: MetaCyc RXN-15744
Gene names in square brackets are Swiss-Prot proteins with that EC number.